One subsystem of iCW773R, a genome-scale metabolic model of Corynebacterium glutamicum ATCC 13032: 8 reactions and 6 genes.
The model file names no subsystems; reactions are grouped by the subsystem or pathway that their identifiers have in BiGG, VMH, KEGG or MetaCyc, so a group may be only a fragment of its pathway.

reaction | equation | compartment | EC | gene rule | PMID
murein crosslinking transpeptidase 1A:(A2pm->D-ala) | two linked disacharide pentapeptide murein units (uncrosslinked, middle of chain) -> D-Alanine + Two disacharide linked murein units, pentapeptide crosslinked tetrapeptide (A2pm->D-ala) (middle of chain) | cytosol | - | CGL_RS14880 | -
murein crosslinking transpeptidase 1B:(A2pm->A2pm) | two linked disacharide pentapeptide murein units (uncrosslinked, middle of chain) -> D-Alanyl-D-alanine + Two disacharide linked murein units, pentapeptide corsslinked tripeptide (A2pm->A2pm) (middle of chain) | cytosol | - | CGL_RS14880 | -
murein crosslinking transpeptidase 1A:(A2pm->D-ala) | Three linked disacharide pentapeptide murein units (uncrosslinked, middle of chain) -> 2 D-Alanine + Three disacharide linked murein units (pentapeptide crosslinked tetrapeptide (A2pm->D-ala) tetrapeptide corsslinked tetrapeptide (A2pm->D-ala)) (middle of chain) | cytosol | - | CGL_RS14880 | -
murein D,D-carboxypeptidase (murein5p5p) | H2O + two linked disacharide pentapeptide murein units (uncrosslinked, middle of chain) -> D-Alanine + two linked disacharide pentapeptide and tetrapeptide murein units (uncrosslinked, middle of chain) | cytosol | 3.4.16.4 | Cgl0680 and Cgl2699 | -
murein D,D-carboxypeptidase (murein5p4p) | H2O + two linked disacharide pentapeptide and tetrapeptide murein units (uncrosslinked, middle of chain) -> D-Alanine + two linked disacharide tetrapeptide murein units (uncrosslinked, middle of chain) | cytosol | 3.4.16.4 | Cgl0680 and Cgl2699 | -
murein D,D-carboxypeptidase (murein5p3p) | H2O + two linked disacharide pentapeptide and tripeptide murein units (uncrosslinked, middle of chain) -> D-Alanine + two linked disacharide tetrapeptide and tripeptide murein units (uncrosslinked, middle of chain) | cytosol | 3.4.16.4 | Cgl0680 and Cgl2699 | -
murein polymerizing transglycosylase | 2 Undecaprenyl-diphospho-N-acetylmuramoyl-(N-acetylglucosamine)-L-ala-D-glu-meso-2,6-diaminopimeloyl-D-ala-D-ala [cytosol] -> 2 H+ [cytosol] + two linked disacharide pentapeptide murein units (uncrosslinked, middle of chain) [extracellular space] + 2 Undecaprenyl diphosphate [cytosol] | several | - | CGL_RS14880 or Cgl0325 or CGL_RS01705 or CGL_RS01815 | -
murein polymerizing transglycosylase 2 (three linked units) | two linked disacharide pentapeptide murein units (uncrosslinked, middle of chain) [extracellular space] + Undecaprenyl-diphospho-N-acetylmuramoyl-(N-acetylglucosamine)-L-ala-D-glu-meso-2,6-diaminopimeloyl-D-ala-D-ala [cytosol] -> H+ [cytosol] + Three linked disacharide pentapeptide murein units (uncrosslinked, middle of chain) [extracellular space] + Undecaprenyl diphosphate [cytosol] | several | - | CGL_RS14880 or Cgl0325 or CGL_RS01705 or CGL_RS01815 | -

Genes: CGL_RS14880, Cgl0680, Cgl2699, Cgl0325, CGL_RS01705, CGL_RS01815

Subsystem: Murein Biosynthesis